p-Coumaroyl-D-glucose (cpd16581) in ModelSEED biochemistry

formula C15H18O8, charge 0, mass 326.0; SMILES O=C(/C=C/c1ccc(O)cc1)O[C@@H]1O[C@H](CO)[C@@H](O)[C@H](O)[C@H]1O; InChIKey DSNCQKUYZOSARM-QVLXMGEUSA-N

Synonyms: 1-O-(4-Coumaroyl)-beta-D-glucose; 1-O-(4-Hydroxycinnamoyl)-beta-D-glucose; 1-O-(trans-4-coumaroyl)-beta-D-glucose; 1-O-[(2E)-3-(4-hydroxyphenyl)prop-2-enoyl]-beta-D-glucopyranose; p-coumaroyl-beta-D-glucose

KEGG C16827; ChEBI 71498

Formed in:
- UDP-glucose + 4-Coumarate <=> UDP + p-Coumaroyl-D-glucose (rxn12175, EC 2.4.1.126)
Consumed in:
- Cyanidin 3-O-(6''-glucosyl-2''-xylosylgalactoside) + p-Coumaroyl-D-glucose <=> beta-D-Glucose + Cyanidin 3-O-[6-O-(6-O-4-hydroxycinnamoyl-beta-D-glucosyl)-2-O-beta-D-xylosyl-beta-D-galactoside] (rxn40094, EC 2.3.1.213)
- p-Coumaroyl-D-glucose + cyanidin 3-O-(6-O-beta-D-glucosyl-2-O-beta-D-xylosyl-beta-D-galactoside) <=> H+ + beta-D-Glucose + cyanidin 3-O-[6-O-(6-O-4-hydroxycinnamoyl-beta-D-glucosyl)-2-O-beta-D-xylosyl-beta-D-galactoside] (rxn50385)